Organism: Escherichia coli K-12 MG1655
EC: 3.4.-.-
General function: chaperone-mediated protein folding
Specific function: Functions as both a chaperone and a metalloprotease. Maintains the integrity of the outer membrane by promoting either the assembly or the elimination of outer membrane proteins, depending on their folding state. Promotes disulfide rearrangement of LptD during its biogenesis, and proteolytic degradation of LptD and BamA when their proper assembly is compromised. May facilitate membrane attachment of LoiP under unfavorable conditions.

Gene Ontology
Function: chaperone-mediated protein folding; membrane; metalloendopeptidase activity; metallopeptidase activity; outer membrane-bounded periplasmic space; zinc ion binding

Protein: Beta-barrel assembly-enhancing protease (bepA, b2494, UniProt P66948)